A KEGG ortholog group

## Pathways
  Endocytosis (map04144)

## Functional classification
  KEGG Orthology (KO) > Brite Hierarchies > Protein families: genetic information processing > Membrane trafficking
  Membrane trafficking > Endosome - Golgi transport > Arf GTPases and associated proteins > Arf GTPase associated proteins

Name of this ortholog: Arf-GAP with GTPase, ANK repeat and PH domain-containing protein 1/3/4/5/6/9/11
KEGG ortholog K12491
Symbol: AGAP

## Genes in model organisms
  Homo sapiens (human): AGAP2, AGAP1, AGAP3, AGAP4, AGAP6, AGAP9, AGAP5
  Mus musculus (house mouse): Agap3, Agap1
  Drosophila melanogaster (fruit fly): CenG1A
  Caenorhabditis elegans (nematode): cnt-2
  Rattus norvegicus (rat): Agap1, Agap3
  Danio rerio (zebrafish): agap1, agap3

## References
  Xia C et al. GGAPs, a new family of bifunctional GTP-binding and GTPase-activating proteins. Mol Cell Biol 23:2476-88 (2003) doi:10.1128/MCB.23.7.2476-2488.2003
